Schematic flow diagram of signal transmission from regulatory factors secreted by TM4 cells to ADSCs
Co-culture with TM4 cells enhances the proliferation and migration of rat adipose-derived mesenchymal stem cells with high stemness. Yanxia Luo, et al. Cytotechnology. 2018 Oct;70(5):1409-1422. PMC6214858, F7

Schematic flow diagram of signal transmission from regulatory factors secreted by TM4 cells to ADSCs. TM4 cells secrete multiple trophic factors such as transforming growth factor β (TGFβ), epidermal growth factor (EGF) and fibroblast growth factors (FGF). These factors interact with each other and promote the stemness and migration of ADSCs via PI3K/Akt, MAPK/ERK/12 and P38MAPK pathway. Among this, the purple arrows indicate signaling pathways related with apoptosis, the red arrows indicate signaling pathways related with cell proliferation, the blue arrows indicate signaling pathways related with cell proliferation, cell migration and differentiation. The green arrows indicate signaling pathways may be related with cell self-renew and multipotent differentiation potential. (Color figure online)

Possible Homo sapiens genes, matched automatically to the figure's text: EGF, TGFB1, MDM2, NANOG, SOX2, E11S, ELL
